Organism: Desulforamulus reducens (strain ATCC BAA-1160 / DSM 100696 / MI-1) (Desulfotomaculum reducens)

Sub-pathway: 5-aminolevulinate from L-glutamyl-tRNA(Glu)
Step 1 of 2: Glutamyl-tRNA reductase, gene hemA (Dred_2164), UniProt A4J6H8, EC 1.2.1.70
  (S)-4-amino-5-oxopentanoate + tRNA(Glu) + NADP(+) = L-glutamyl-tRNA(Glu) + NADPH + H(+) [RHEA:12344]
  Evidence for the pathway: by sequence model
Step 2 of 2: Glutamate-1-semialdehyde 2,1-aminomutase, gene hemL (Dred_2156), UniProt A4J6H0, EC 5.4.3.8
  (S)-4-amino-5-oxopentanoate = 5-aminolevulinate [RHEA:14265]
  Cofactors: pyridoxal 5'-phosphate
  Location: Cytoplasm
  Evidence for the pathway: by sequence model

Sub-pathway: coproporphyrinogen-III from 5-aminolevulinate
Step 2 of 4: Porphobilinogen deaminase, gene hemC (Dred_2163), UniProt A4J6H7, EC 2.5.1.61
  4 porphobilinogen + H2O = hydroxymethylbilane + 4 NH4(+) [RHEA:13185]
  Cofactors: dipyrromethane
  Function: Tetrapolymerization of the monopyrrole PBG into the hydroxymethylbilane pre-uroporphyrinogen in several discrete steps.
  Evidence for the pathway: by sequence model

Pathway: protoporphyrin-IX biosynthesis (porphyrin-containing compound metabolism) in Desulforamulus reducens (strain ATCC BAA-1160 / DSM 100696 / MI-1) (Desulfotomaculum reducens).
